DEFB127
Organism: Homo sapiens
Identifier: Q9H1M4
Protein name: Beta-defensin 127

Regulation collected from pathway and interaction resources:
E2F4 (Transcription factor E2F4) regulates transcription of DEFB127 [HTRIdb; PMID 17531812]

Intercellular roles and location: ecm, extracellular, secreted